Relations of Homo sapiens RPL21P131 in Comparative Toxicogenomics Database, through Pathway Commons

RPL21P131 is affected by carcinogenic agent [PMID 22269147]; chloropicrin [PMID 26352163]; cylindrospermopsin [PMID 24921660]; mutagen [PMID 22269147].